Relations of Homo sapiens ADAM5 in Comparative Toxicogenomics Database, through Pathway Commons

ADAM5 is affected by aflatoxin B1 [PMID 27153756]; aristolochic acid A [PMID 33212167]; benzo[a]pyrene [PMID 30157460]; bisphenol A [PMID 31601247]; cadmium atom [PMID 24376830].